MNXR118549: reaction in the MetaNetX namespace

Reaction: (Z)-3-(2,4-dihydroxyphenyl)-prop-2-enoate = umbelliferone
Not balanced or not checked.
Compounds:
- (Z)-3-(2,4-dihydroxyphenyl)-prop-2-enoate (MNXM114431; metacycM:CPD-15147), C9H7O4, charge -1, SMILES O=C([O-])/C=C\C1=CC=C(O)C=C1O
- umbelliferone (MNXM2293; chebi:27510), C9H6O3, charge 0, SMILES O=C1C=CC2=CC=C(O)C=C2O1

The same reaction in each source database:
- MetaCyc RXN-14168: (Z)-3-(2,4-dihydroxyphenyl)-prop-2-enoate => umbelliferone
- ModelSEED rxn46275: (Z)-2,4-dihydroxycinnamate = Umbelliferone
